GABA-A (a1-b1-g2) receptor
Type: complex
Organism: Homo sapiens
Identifier: SIGNOR-C330
Members: GABRA1, GABRB1, GABRG2

Targets:
GABA-A (a1-b1-g2) receptor (complex) down-regulates CRHR1 (indirect). PMID 33536967
GABA-A (a1-b1-g2) receptor (complex) down-regulates CRHR2 (indirect). PMID 33536967
GABA-A (a1-b1-g2) receptor (complex) down-regulates Excitatory_synaptic_transmission (phenotype) (indirect). PMID 18790874
GABA-A (a1-b1-g2) receptor (complex) up-regulates the quantity of chloride (small molecule) by relocalization. PMID 18790874